MNXR194230: reaction in the MetaNetX namespace

Reaction: 1-(10Z-heptadecenoyl)-sn-glycero-3-phosphoethanolamine (MNXM1114869) + (9Z,12Z)-octadecadienoyl-CoA (MNXM735506) = 1-(10Z-heptadecenoyl)-2-(9Z,12Z-octadecadienoyl)-sn-glycero-3-phosphoethanolamine (MNXM1114871) + CoA (MNXM727276)
Mass and charge balanced.
Compounds:
- 1-(10Z-heptadecenoyl)-sn-glycero-3-phosphoethanolamine (MNXM1114869; chebi:149768), C22H44NO7P, charge 0, SMILES CCCCCC/C=C\CCCCCCCCC(=O)OC[C@@H](O)COP(=O)([O-])OCC[NH3+]
- (9Z,12Z)-octadecadienoyl-CoA (MNXM735506; chebi:57383), C39H62N7O17P3S, charge -4, SMILES CCCCC/C=C\C/C=C\CCCCCCCC(=O)SCCNC(=O)CCNC(=O)[C@H](O)C(C)(C)COP(=O)([O-])OP(=O)([O-])OC[C@H]1O[C@@H](N2C=NC3=C2N=CN=C3N)[C@H](O)[C@@H]1OP(=O)([O-])[O-]
- 1-(10Z-heptadecenoyl)-2-(9Z,12Z-octadecadienoyl)-sn-glycero-3-phosphoethanolamine (MNXM1114871; chebi:149770), C40H74NO8P, charge 0, SMILES CCCCC/C=C\C/C=C\CCCCCCCC(=O)O[C@H](COC(=O)CCCCCCCC/C=C\CCCCCC)COP(=O)([O-])OCC[NH3+]
- CoA (MNXM727276; chebi:57287), C21H32N7O16P3S, charge -4, SMILES CC(C)(COP(=O)([O-])OP(=O)([O-])OC[C@H]1O[C@@H](N2C=NC3=C2N=CN=C3N)[C@H](O)[C@@H]1OP(=O)([O-])[O-])[C@@H](O)C(=O)NCCC(=O)NCCS

The same reaction in each source database:
- Rhea 64228: 1-(10Z-heptadecenoyl)-sn-glycero-3-phosphoethanolamine + (9Z,12Z)-octadecadienoyl-CoA = 1-(10Z-heptadecenoyl)-2-(9Z,12Z-octadecadienoyl)-sn-glycero-3-phosphoethanolamine + CoA
